tetradecanoyl-CoA + 1-hexadecanoyl-sn-glycero-3-phosphocholine = 1-hexadecanoyl-2-tetradecanoyl-sn-glycero-3-phosphocholine + CoA
Rhea reaction RHEA:37867

Left side:
- tetradecanoyl-CoA [myristoyl-CoA(4−)]: CHEBI:57385; formula C35H58N7O17P3S, charge -4; SMILES CCCCCCCCCCCCCC(=O)SCCNC(=O)CCNC(=O)[C@H](O)C(C)(C)COP(=O)([O-])OP(=O)([O-])OC[C@H]1O[C@@H](n2cnc3c(N)ncnc32)[C@H](O)[C@@H]1OP(=O)([O-])[O-]
- 1-hexadecanoyl-sn-glycero-3-phosphocholine: CHEBI:72998; formula C24H50NO7P, charge 0; SMILES CCCCCCCCCCCCCCCC(=O)OC[C@@H](O)COP(=O)([O-])OCC[N+](C)(C)C
Right side:
- 1-hexadecanoyl-2-tetradecanoyl-sn-glycero-3-phosphocholine [1-palmitoyl-2-myristoyl-sn-glycero-3-phosphocholine]: CHEBI:75304; formula C38H76NO8P, charge 0; SMILES CCCCCCCCCCCCCCCC(=O)OC[C@H](COP(=O)([O-])OCC[N+](C)(C)C)OC(=O)CCCCCCCCCCCCC
- CoA [coenzyme A(4−)]: CHEBI:57287; formula C21H32N7O16P3S, charge -4; SMILES CC(C)(COP(=O)([O-])OP(=O)([O-])OC[C@H]1O[C@@H](n2cnc3c(N)ncnc32)[C@H](O)[C@@H]1OP(=O)([O-])[O-])[C@@H](O)C(=O)NCCC(=O)NCCS
Reaction SMILES (left to right): CCCCCCCCCCCCCC(=O)SCCNC(=O)CCNC(=O)[C@H](O)C(C)(C)COP(=O)([O-])OP(=O)([O-])OC[C@H]1O[C@@H](N2C=NC3=C2N=CN=C3N)[C@H](O)[C@@H]1OP(=O)([O-])[O-].CCCCCCCCCCCCCCCC(=O)OC[C@@H](O)COP(=O)([O-])OCC[N+](C)(C)C>>CCCCCCCCCCCCCCCC(=O)OC[C@H](COP(=O)([O-])OCC[N+](C)(C)C)OC(=O)CCCCCCCCCCCCC.CC(C)(COP(=O)([O-])OP(=O)([O-])OC[C@H]1O[C@@H](N2C=NC3=C2N=CN=C3N)[C@H](O)[C@@H]1OP(=O)([O-])[O-])[C@@H](O)C(=O)NCCC(=O)NCCS
Status: approved, chemically balanced.
Gene Ontology function: GO:0047184 1-acylglycerophosphocholine O-acyltransferase activity
Specific form of: a 1-acyl-sn-glycero-3-phosphocholine + an acyl-CoA = a 1,2-diacyl-sn-glycero-3-phosphocholine + CoA (RHEA:12937)

Enzymes curated in Swiss-Prot (4 proteins, 4 organisms):
- Mus musculus (Mouse): Lpcat1, Lysophosphatidylcholine acyltransferase 1 (Q3TFD2; physiological direction left-to-right; experimental; PMID:16704971, PMID:18285344)
- Danio rerio (Zebrafish) (Brachydanio rerio): lpcat1, Lysophosphatidylcholine acyltransferase 1 (Q1LWG4; physiological direction left-to-right; by similarity)
- Homo sapiens (Human): LPCAT1, Lysophosphatidylcholine acyltransferase 1 (Q8NF37; physiological direction left-to-right; by similarity)
- Rattus norvegicus (Rat): Lpcat1, Lysophosphatidylcholine acyltransferase 1 (Q1HAQ0; physiological direction left-to-right; by similarity)

Literature: PMID:16704971, PMID:18285344
